Beta-lactamase HcpB (gene HCPB, UniProt O25103, HMDBP12351); also called Cysteine-rich protein B

Organism: Helicobacter pylori 26695
EC: 3.5.2.6
Specific function: Hydrolyzes 6-aminopenicillinic acid and 7-aminocephalosporanic acid (ACA) derivatives.
Domains: Sel1 (PF08238)

Associated metabolites:
7-Aminocephalosporanic acid

Gene Ontology:
Biological process: response to antibiotic
Molecular function: beta-lactamase activity

References:
PMID 9252185, PMID 12853383, PMID 11777911